# Octreotide acetate (JAN)
KEGG drug D02250
Also called: Octreotide diacetate; Sandostatin (TN)

## Properties
Formula: C49H66N10O10S2. (C2H4O2)2
Exact mass: 1138.4827
Mol weight: 1139.3433

## Efficacy
Antineoplastic, Antisecretory (hormone), Somatostatin receptor agonist

## Targets
SSTR2

## Pathways of the targets
cAMP signaling pathway (hsa04024)
Neuroactive ligand-receptor interaction (hsa04080)
Gastric acid secretion (hsa04971)

## Interactions
Drug interaction

## Class
Other
DG01588  Somatostatin receptor agonist

## Products
(DG00501): D02250<JP> D06495<US>

## Classification
Anatomical Therapeutic Chemical (ATC) classification > H SYSTEMIC HORMONAL PREPARATIONS, EXCL. SEX HORMONES AND INSULINS > H01 PITUITARY AND HYPOTHALAMIC HORMONES AND ANALOGUES > H01C HYPOTHALAMIC HORMONES > H01CB Somatostatin and analogues > H01CB02 Octreotide
USP drug classification > Hormonal Agents, Suppressant (Pituitary) > Octreotide
Therapeutic category of drugs in Japan > 2  Agents affecting individual organs > 24  Hormones > 249  Miscellaneous > 2499  Others
Target-based classification of drugs > G Protein-coupled receptors > Rhodopsin family > Somatostatin > SSTR2
Antineoplastics [br08340.html]

## Comment
Therapeutic category: 2499
ATC code: H01CB02
Chemical structure group: DG00501

## Cross-references
PubChem: 7849309
LigandBox: D02250
